MNXR103183: Transport of pristanoylcoa from cytosol to peroxisomes.

Reaction: pristanoyl-CoA [side 1] + H(+) [side 2] + ADP [side 2] + phosphate [side 2] = pristanoyl-CoA [side 2] + ATP [side 2] + H2O [side 2]
Mass and charge balanced. Transport between compartments.

The same reaction in each source database:
- BiGG PRISTCOAtcx (Transport of pristanoylcoa from cytosol to peroxisomes.): ADP C10H12N5O10P2 [cytosol] + H+ [cytosol] + Phosphate [cytosol] + Pristanoyl-CoA; 2,6,10,14-tetramethylpentadecanoyl-CoA [peroxisome] = ATP C10H12N5O13P3 [cytosol] + H2O H2O [cytosol] + Pristanoyl-CoA; 2,6,10,14-tetramethylpentadecanoyl-CoA [cytosol]
- VMH PRISTCOAtcx: Water [cytosol] + ATP [cytosol] + pristanoyl coa [cytosol] => h [cytosol] + ADP [cytosol] + hydrogenphosphate [cytosol] + pristanoyl coa [peroxisome]
